Proposed scheme for the role of BMSCs in modulation of p53-miRNA interaction in association with stroma-induced drug resistance in MM
Role of tumor suppressor p53 and micro-RNA interplay in multiple myeloma pathogenesis. Jahangir Abdi, et al. J Hematol Oncol. 2017;10:169. PMC5659022, Fig. 2

Proposed scheme for the role of BMSCs in modulation of p53-miRNA interaction in association with stroma-induced drug resistance in MM. Following interaction between BMSCs and MM cells, p53 mRNA and protein and some p53-related TS-miRs (miR-15a/16-1) will be downregulated. On the other hand, the expression of some oncomiRs which negatively regulate p53 such as miR-125a, b will be promoted. Interestingly, exosomes released from BMSCs also contain miRNAs which affect p53 pathway. The outcome can be attenuation of p53-mediated apoptotic effects and drug resistance (CAMDR). It is established that integrin activation and cytokine signaling pathways will cross-talk with p53 pathway which ends in modulation of the pathway and also post-transcriptional changes in p53. However, it requires thorough investigations whether pathways activated following BMSC-MM cell interaction somehow impinge on transcriptional modulation of TP53 or miRNA genes in the nucleus through epigenetic mechanisms, miRNA biogenesis, or gene activation

Text mining of the figure suggests these Homo sapiens genes: TP53, IL6, MIR125B1, BAX, CDKN1A
